Putrescine degradation in Salmonella heidelberg (strain SL476)

Class: Amine and polyamine degradation

Sub-pathway: 4-aminobutanal from putrescine (transaminase route)
Step 1 of 1: Putrescine aminotransferase, gene patA (SeHA_C3513), UniProt B4TIU6, EC 2.6.1.82, 2.6.1.29
  an alkane-alpha,omega-diamine + 2-oxoglutarate => an omega-aminoaldehyde + L-glutamate [RHEA:18217]
  putrescine + 2-oxoglutarate => 1-pyrroline + L-glutamate + H2O [RHEA:12268]
  cadaverine + 2-oxoglutarate => 5-aminopentanal + L-glutamate [RHEA:61624]
  Cofactors: pyridoxal 5'-phosphate
  Evidence for the pathway: by sequence model
